# NoRC chromatin remodelling complex
Organism: Drosophila melanogaster
Complex Portal accession: CPX-2347
Also called: Nucleolar remodeling complex

ATP-dependent nucleosome remodeling complex that represses ribosomal gene transcription. Cooperates with histone chaperones in the assembly and remodeling of chromatin.

Gene Ontology: NoRC complex (GO:0090536); negative regulation of transcription elongation by RNA polymerase I (GO:2001208); ATP-dependent chromatin remodeler activity (GO:0140658); DNA binding (GO:0003677); ATP binding (GO:0005524)

Components:
1. tou (UniProt A8DYA3)
2. Iswi (Chromatin-remodeling complex ATPase chain Iswi, UniProt Q24368)

EC: 3.6.4
Evidence: biological system reconstruction evidence based on inference from background scientific knowledge used in manual assertion (ECO:0005547)
References: PMID 22426536